MNXR204039: reaction in the MetaNetX namespace

Reaction: PMF [side 1] + 5-methyltetrahydrofolic acid [side 1] + H2O [side 2] = PMF [side 2] + 5-methyltetrahydrofolic acid [side 2] + H2O [side 1]
Mass and charge balanced. Transport between compartments.

The same reaction in each source database:
- VMH 5MTHFt2le: 5-Methyltetrahydrofolate [extracellular] + hydroxide ion [cytosol] => 5-Methyltetrahydrofolate [cytosol] + hydroxide ion [extracellular]
